MNXR153507: Fatty Acid Ligase AMP (mycolic acid)

Reaction: Cyclopropanated methyl hydroxy keto meroacid ACP (1 cyclopropane ring) (MNXM7226) + AMP (MNXM728294) = Cyclopropanated methyl hydroxy keto meroacid AMP (1 cyclopropane ring) (MNXM7227) + acyl carrier protein
Not balanced or not checked.

The same reaction in each source database:
- BiGG FAMPL5 (Fatty Acid Ligase AMP (mycolic acid)): Acyl carrier protein + Cyclopropanated methyl hydroxy keto meroacid AMP (1 cyclopropane ring) = AMP C10H12N5O7P + H+ + Cyclopropanated methyl hydroxy keto meroacid ACP (1 cyclopropane ring)
